MNXR183831: reaction in the MetaNetX namespace

Reaction: L-Alanyl-PhsB + N-acetyldemethylphosphinothricinyl-[PhsA non-ribosomal peptide synthase] = ACP
Not balanced or not checked.

The same reaction in each source database:
- ModelSEED rxn41057: AcDMPT-PhsA + L-Alanyl-PhsB = H+ + ACP
